ZDB-PUB-180908-2 bouncer egg protein
GO-CAM causal activity model. Organism: Danio rerio.

Activities:
1. activity of bncr [mutant phenotype: PMID 30190407]
   is causally upstream of or within sperm-egg recognition [direct assay, mutant phenotype: PMID 30190407]

2. glycoprotein biosynthetic process
   input: bncr [PMID 30190407]
Other statements:
- bncr (located in membrane (part of unfertilized egg)) [direct assay: PMID 30190407]

Gene products: bncr